ZWINT
Type: protein
Organism: Homo sapiens
Identifier: O95229
Protein name: Outer kinetochore KNL1 complex subunit ZWINT

Curated causal relations that act on it:
BECN1 (Beclin-1) up-regulates the activity of ZWINT by binding.
  Evidence (PMID 23478334; Homo sapiens, HeLa cell): We show that Beclin-1 interacts directly with Zwint-1-a component of the KMN (KNL-1/Mis12/Ndc80) complex-which is essential for kinetochore-microtubule interactions. This suggests that Beclin-1 acts downstream of the KMN complex to influence the recruitment of outer kinetochore proteins and promotes accurate kinetochore anchoring to the spindle during mitosis.

AURKB (Aurora kinase B) up-regulates the activity of ZWINT by phosphorylation at Ser250 (PTRPQEQsTGDTMGR), Ser262 (MGRDPGVsFKAVGLQ), Thr251 (TRPQEQStGDTMGRD).
  Evidence (PMID 21775627; in vitro): Zwint-1 is a novel Aurora B substrate required for the assembly of a dynein-binding platform on kinetochores During prometaphase, AurB phosphorylation of zwint-1 is required for recruitment of ZW10-, pT89 dynein-, and RZZ-dependent proteins to kinetochores. This is defective after AurB inhibition or after expression of the triple-A zwint-1 mutant. Triple-E mutant zwint-1 mimics phospho–zwint-1 in RZZ recruitment, even after AurB inhibition